# Biosynthesis of nucleotide sugars (part 2 of 3)
KEGG reference pathway map01250

UDP-ManNAc3NAcA biosynthesis, UDP-GlcNAc => UDP-ManNAc3NAcA (module M01035):
(3) UDP-2-acetamido-2-deoxy-alpha-D-ribo-hex-3-uluronate => UDP-2-acetamido-3-amino-2,3-dideoxy-alpha-D-glucuronate. Reaction R10141: UDP-2-acetamido-2-deoxy-alpha-D-ribo-hex-3-uluronate + L-Glutamate <=> UDP-2-acetamido-3-amino-2,3-dideoxy-alpha-D-glucuronate + 2-Oxoglutarate [EC 2.6.1.98]. Catalysed by UDP-2-acetamido-2-deoxy-ribo-hexuluronate aminotransferase (wbpE, wlbC, K13017).
(4) UDP-2-acetamido-3-amino-2,3-dideoxy-alpha-D-glucuronate => UDP-2,3-diacetamido-2,3-dideoxy-alpha-D-glucuronate. Reaction R10100: Acetyl-CoA + UDP-2-acetamido-3-amino-2,3-dideoxy-alpha-D-glucuronate <=> CoA + UDP-2,3-diacetamido-2,3-dideoxy-alpha-D-glucuronate [EC 2.3.1.201]. Catalysed by UDP-2-acetamido-3-amino-2,3-dideoxy-glucuronate N-acetyltransferase (wbpD, wlbB, K13018).
(5) Reaction R09600: UDP-2,3-diacetamido-2,3-dideoxy-alpha-D-glucuronate <=> UDP-2,3-diacetamido-2,3-dideoxy-alpha-D-mannuronate [EC 5.1.3.23]. Catalysed by UDP-GlcNAc3NAcA epimerase (wbpI, wlbD, K13019).

GDP-D-Rha4N biosynthesis, Fru-6P => GDP-D-Rha4N (module M01006):
(1) D-Fructose 6-phosphate <=> D-Mannose 6-phosphate. Reaction R00772: D-Mannose 6-phosphate <=> D-Fructose 6-phosphate [EC 5.3.1.8]. Catalysed by mannose-6-phosphate isomerase (manA, MPI, K01809); glucose/mannose-6-phosphate isomerase (pgi-pmi, K15916); mannose-1-phosphate guanylyltransferase / mannose-6-phosphate isomerase (algA, xanB, K16011); mannose-6-phosphate isomerase (pmi, K28465).
(2) Reaction R01818: D-Mannose 6-phosphate <=> D-Mannose 1-phosphate [EC 5.4.2.8]. Catalysed by phosphomannomutase (manB, K01840); phosphomannomutase / phosphoglucomutase (pmm-pgm, K15778); mannose-1-phosphate guanylyltransferase / phosphomannomutase (K16881); phosphomannomutase (PMM, K17497).
(3) D-Mannose 1-phosphate => GDP-mannose. Reaction R00885: GTP + D-Mannose 1-phosphate <=> Diphosphate + GDP-mannose [EC 2.7.7.13]. Catalysed by mannose-1-phosphate guanylyltransferase (GMPP, K00966); mannose-1-phosphate guanylyltransferase (manC, cpsB, K00971); mannose-1-phosphate guanylyltransferase / mannose-6-phosphate isomerase (algA, xanB, K16011); mannose-1-phosphate guanylyltransferase / phosphomannomutase (K16881).
(4) GDP-mannose => GDP-4-dehydro-6-deoxy-D-mannose. Reaction R00888: GDP-mannose <=> GDP-4-dehydro-6-deoxy-D-mannose + H2O [EC 4.2.1.47]. Catalysed by GDPmannose 4,6-dehydratase (gmd, GMDS, K01711).
(5) GDP-4-dehydro-6-deoxy-D-mannose => GDP-4-amino-4,6-dideoxy-alpha-D-mannose. Reaction R10460: GDP-4-amino-4,6-dideoxy-alpha-D-mannose + 2-Oxoglutarate <=> GDP-4-dehydro-6-deoxy-D-mannose + L-Glutamate [EC 2.6.1.102]. Catalysed by perosamine synthetase (per, rfbE, K13010).

UDP-GalNAc biosynthesis, Fru-6P => UDP-GalNAc (module M01002):
(1) D-Fructose 6-phosphate => D-Glucosamine 6-phosphate. Reaction R00768 (glmS), as in step 1 of module M00995.
(2) Reaction R12220: D-Glucosamine 6-phosphate <=> D-Galactosamine 6-phosphate [EC 5.1.3.42]. Catalysed by D-glucosamine-6-phosphate 4-epimerase (K28125).
(3) Reaction R12221: D-Galactosamine 6-phosphate <=> alpha-D-Galactosamine 1-phosphate [EC 5.4.2.13]. Catalysed by phosphogalactosamine/phosphoglucosamine mutase (K28126).
(4) alpha-D-Galactosamine 1-phosphate => N-Acetyl-alpha-D-galactosamine 1-phosphate. Reaction R12242: Acetyl-CoA + alpha-D-Galactosamine 1-phosphate <=> CoA + N-Acetyl-alpha-D-galactosamine 1-phosphate [EC 2.3.1.276]. Catalysed by UDP-N-acetylglucosamine diphosphorylase / glucose-1-phosphate thymidylyltransferase / UDP-N-acetylgalactosamine diphosphorylase / glucosamine-1-phosphate N-acetyltransferase / galactosamine-1-phosphate N-acetyltransferase (K23144).
(5) N-Acetyl-alpha-D-galactosamine 1-phosphate => UDP-N-acetyl-D-galactosamine. Reaction R10183: UTP + N-Acetyl-alpha-D-galactosamine 1-phosphate <=> Diphosphate + UDP-N-acetyl-D-galactosamine [EC 2.7.7.83]. Catalysed by UDP-N-acetylglucosamine/UDP-N-acetylgalactosamine diphosphorylase (UAP1, K00972); UDP-N-acetylglucosamine diphosphorylase / glucose-1-phosphate thymidylyltransferase / UDP-N-acetylgalactosamine diphosphorylase / glucosamine-1-phosphate N-acetyltransferase / galactosamine-1-phosphate N-acetyltransferase (K23144).

dTDP-Qui3NAc biosynthesis, Glc-1P => dTDP-Qui3NAc (module M01024):
(1) D-Glucose 1-phosphate => dTDP-glucose. Reaction R02328 (rfbA, UDP-N-acetylglucosamine diphosphorylase / glucose-1-phosphate thymidylyltransferase / UDP-N-acetylgalactosamine diphosphorylase / glucosamine-1-phosphate N-acetyltransferase / galactosamine-1-phosphate N-acetyltransferase), as in step 1 of module M01023.
(2) dTDP-glucose => dTDP-4-oxo-6-deoxy-D-glucose. Reaction R06513 (rfbB), as in step 2 of module M01023.
(3) Reaction R06424: dTDP-4-oxo-6-deoxy-D-glucose <=> dTDP-3-oxo-6-deoxy-D-glucose [EC 5.3.2.4]. Catalysed by TDP-4-oxo-6-deoxy-alpha-D-glucose-3,4-oxoisomerase (tyl1a, K19853); TDP-4-oxo-6-deoxy-alpha-D-glucose-3,4-oxoisomerase (qdtA, K24249).
(4) dTDP-3-oxo-6-deoxy-D-glucose => dTDP-3-amino-3,6-dideoxy-D-glucose. Reaction R06423: dTDP-3-oxo-6-deoxy-D-glucose + L-Glutamate <=> dTDP-3-amino-3,6-dideoxy-D-glucose + 2-Oxoglutarate [EC 2.6.1.89]. Catalysed by dTDP-3-amino-3,6-dideoxy-alpha-D-glucopyranose transaminase (tylB, K19854); dTDP-3-amino-3,6-dideoxy-alpha-D-glucopyranose transaminase (qdtB, K24250).
(5) dTDP-3-amino-3,6-dideoxy-D-glucose => dTDP-3-acetamido-3,6-dideoxy-alpha-D-glucose. Reaction R12549: Acetyl-CoA + dTDP-3-amino-3,6-dideoxy-D-glucose <=> CoA + dTDP-3-acetamido-3,6-dideoxy-alpha-D-glucose [EC 2.3.1.-]. Catalysed by dTDP-D-Quip3N acetylase (qdtC, K24251).

CMP-KDO biosynthesis, ribulose-5P => CMP-KDO (module M00063):
(1) D-Ribulose 5-phosphate => D-Arabinose 5-phosphate. Reaction R01530: D-Arabinose 5-phosphate <=> D-Ribulose 5-phosphate [EC 5.3.1.13]. Catalysed by arabinose-5-phosphate isomerase (kdsD, kpsF, K06041).
(2) D-Arabinose 5-phosphate => 3-Deoxy-D-manno-octulosonate 8-phosphate. Reaction R03254: 3-Deoxy-D-manno-octulosonate 8-phosphate + Orthophosphate <=> Phosphoenolpyruvate + D-Arabinose 5-phosphate + H2O [EC 2.5.1.55]. Catalysed by 2-dehydro-3-deoxyphosphooctonate aldolase (KDO 8-P synthase) (kdsA, K01627).
(3) 3-Deoxy-D-manno-octulosonate 8-phosphate => 3-Deoxy-D-manno-octulosonate. Reaction R03350: 3-Deoxy-D-manno-octulosonate 8-phosphate + H2O <=> 3-Deoxy-D-manno-octulosonate + Orthophosphate [EC 3.1.3.45]. Catalysed by 3-deoxy-D-manno-octulosonate 8-phosphate phosphatase (KDO 8-P phosphatase) (kdsC, K03270).
(4) 3-Deoxy-D-manno-octulosonate => CMP-3-deoxy-D-manno-octulosonate. Reaction R03351: CTP + 3-Deoxy-D-manno-octulosonate <=> Diphosphate + CMP-3-deoxy-D-manno-octulosonate [EC 2.7.7.38]. Catalysed by 3-deoxy-manno-octulosonate cytidylyltransferase (CMP-KDO synthetase) (kdsB, K00979).

dTDP-D-desosamine biosynthesis (module M00797):
(1) dTDP-4-oxo-6-deoxy-D-glucose => dTDP-4-amino-4,6-dideoxy-D-glucose. Reaction R02773: dTDP-4-amino-4,6-dideoxy-D-glucose + 2-Oxoglutarate <=> dTDP-4-oxo-6-deoxy-D-glucose + L-Glutamate [EC 2.6.1.33]. Catalysed by dTDP-4-amino-4,6-dideoxy-D-glucose transaminase (desI, eryCIV, K13308); dTDP-4-amino-4,6-dideoxy-D-glucose transaminase (vioA, K20429).
(2) dTDP-4-amino-4,6-dideoxy-D-glucose => dTDP-3-oxo-4,6-dideoxy-D-glucose. Reaction R08583: dTDP-4-amino-4,6-dideoxy-D-glucose + S-Adenosyl-L-methionine + Reduced acceptor <=> dTDP-3-oxo-4,6-dideoxy-D-glucose + Ammonia + L-Methionine + 5'-Deoxyadenosine + Acceptor [EC 4.3.1.30]. Catalysed by dTDP-4-amino-4,6-dideoxy-D-glucose ammonia-lyase (desII, eryCV, K13309).
(3) dTDP-3-oxo-4,6-dideoxy-D-glucose => dTDP-3-amino-3,4,6-trideoxy-D-glucose. Reaction R06426: dTDP-3-oxo-4,6-dideoxy-D-glucose + L-Glutamate <=> dTDP-3-amino-3,4,6-trideoxy-D-glucose + 2-Oxoglutarate [EC 2.6.1.106]. Catalysed by dTDP-3-amino-3,4,6-trideoxy-alpha-D-glucose transaminase (desV, eryCI, K13310); dTDP-3-amino-2,3,6-trideoxy-4-keto-D-glucose/dTDP-3-amino-3,4,6-trideoxy-alpha-D-glucose/dTDP-2,6-dideoxy-D-kanosamine transaminase (evaB, megDII, K16436).
(4) dTDP-3-amino-3,4,6-trideoxy-D-glucose => dTDP-D-desosamine. Reaction R06427: dTDP-3-amino-3,4,6-trideoxy-D-glucose + 2 S-Adenosyl-L-methionine <=> dTDP-D-desosamine + 2 S-Adenosyl-L-homocysteine [EC 2.1.1.234]. Catalysed by dTDP-3-amino-3,4,6-trideoxy-alpha-D-glucopyranose N,N-dimethyltransferase (desVI, eryCVI, K13311); dTDP-3-amino-2,3,6-trideoxy-4-keto-D-glucose/dTDP-3-amino-3,4,6-trideoxy-alpha-D-glucopyranose N,N-dimethyltransferase (megDIII, K13326).

dTDP-L-olivose biosynthesis (module M00801):
(1) dTDP-4-oxo-6-deoxy-D-glucose => dTDP-3,4-dioxo-2,6-dideoxy-D-glucose. Reaction R05518 (evaA), as in step 1 of module M00798.
(2) dTDP-3,4-dioxo-2,6-dideoxy-D-glucose => dTDP-4-oxo-2,6-dideoxy-D-glucose. Reaction R05526 (spnN), as in step 2 of module M00802.
(3) Reaction R08597: dTDP-4-oxo-2,6-dideoxy-D-glucose <=> dTDP-4-oxo-2,6-dideoxy-L-mannose [EC 5.1.3.-]. Catalysed by dTDP-4-oxo-2,6-dideoxy-D-glucose 3,5-epimerase (oleL, K19858).
(4) dTDP-4-oxo-2,6-dideoxy-L-mannose => dTDP-L-olivose. Reaction R06434: dTDP-4-oxo-2,6-dideoxy-L-mannose + NADPH + H+ <=> dTDP-L-olivose + NADP+. Catalysed by 4-ketoreductase (oleU, K13319).

dTDP-D-angolosamine biosynthesis (module M00803):
(1) dTDP-4-oxo-6-deoxy-D-glucose => dTDP-3,4-dioxo-2,6-dideoxy-D-glucose. Reaction R05518 (evaA), as in step 1 of module M00798.
(2) Reaction R08927: dTDP-3,4-dioxo-2,6-dideoxy-D-glucose <=> dTDP-3-oxo-2,6-dideoxy-D-glucose. Catalysed by dTDP-4-keto-6-deoxyhexose reductase (ang14, K19859).
(3) Reaction R08928: dTDP-3-oxo-2,6-dideoxy-D-glucose <=> dTDP-2,6-dideoxy-D-kanosamine. Catalysed by dTDP-3-amino-2,3,6-trideoxy-4-keto-D-glucose/dTDP-3-amino-3,4,6-trideoxy-alpha-D-glucose/dTDP-2,6-dideoxy-D-kanosamine transaminase (evaB, megDII, K16436).
(4) Reaction R08929: dTDP-2,6-dideoxy-D-kanosamine <=> dTDP-D-angolosamine. Catalysed by N,N-dimethyltransferase (angMI, K13332).

dTDP-L-Rha biosynthesis, Glc-1P => dTDP-L-Rha (module M00793):
(1) D-Glucose 1-phosphate => dTDP-glucose. Reaction R02328 (rfbA, UDP-N-acetylglucosamine diphosphorylase / glucose-1-phosphate thymidylyltransferase / UDP-N-acetylgalactosamine diphosphorylase / glucosamine-1-phosphate N-acetyltransferase / galactosamine-1-phosphate N-acetyltransferase), as in step 1 of module M01023.
(2) dTDP-glucose => dTDP-4-oxo-6-deoxy-D-glucose. Reaction R06513 (rfbB), as in step 2 of module M01023.
(3) Reaction R06514: dTDP-4-oxo-6-deoxy-D-glucose <=> dTDP-4-dehydro-beta-L-rhamnose [EC 5.1.3.13]. Catalysed by dTDP-4-dehydrorhamnose 3,5-epimerase (rfbC, rmlC, K01790); dTDP-4-dehydrorhamnose 3,5-epimerase/reductase (rfbCD, rmlCD, K23987).
(4) dTDP-4-dehydro-beta-L-rhamnose => dTDP-L-rhamnose. Reaction R02777: dTDP-L-rhamnose + NADP+ <=> dTDP-4-dehydro-beta-L-rhamnose + NADPH + H+ [EC 1.1.1.133]. Catalysed by dTDP-4-dehydrorhamnose reductase (rfbD, rmlD, K00067); dTDP-4-dehydrorhamnose 3,5-epimerase/reductase (rfbCD, rmlCD, K23987).

UDP-GlcNAc biosynthesis, eukaryotes, Fru-6P => UDP-GlcNAc (module M00892):
(1) D-Fructose 6-phosphate => D-Glucosamine 6-phosphate. Reaction R00768 (glmS), as in step 1 of module M00995.
(2) D-Glucosamine 6-phosphate => N-Acetyl-D-glucosamine 6-phosphate. Reaction R02058: Acetyl-CoA + D-Glucosamine 6-phosphate <=> CoA + N-Acetyl-D-glucosamine 6-phosphate [EC 2.3.1.4]. Catalysed by glucosamine-phosphate N-acetyltransferase (GNPNAT1, GNA1, K00621).
(3) Reaction R08193: N-Acetyl-D-glucosamine 6-phosphate <=> N-Acetyl-alpha-D-glucosamine 1-phosphate [EC 5.4.2.3]. Catalysed by phosphoacetylglucosamine mutase (PGM3, K01836).
(4) N-Acetyl-alpha-D-glucosamine 1-phosphate => UDP-N-acetyl-alpha-D-glucosamine. Reaction R00416 (UAP1, glmU, UDP-N-acetylglucosamine diphosphorylase / glucose-1-phosphate thymidylyltransferase / UDP-N-acetylgalactosamine diphosphorylase / glucosamine-1-phosphate N-acetyltransferase / galactosamine-1-phosphate N-acetyltransferase), as in step 4 of module M00995.

UDP-L-FucNAc biosynthesis, UDP-GlcNAc => UDP-L-FucNAc (module M00923):
(1) UDP-N-acetyl-alpha-D-glucosamine => UDP-2-acetamido-2,6-dideoxy-beta-L-arabino-hexos-4-ulose. Reaction R09697 (pseB, elg1), as in step 1 of module M01008.
(2) Reaction R12553: UDP-2-acetamido-2,6-dideoxy-beta-L-arabino-hexos-4-ulose <=> UDP-2-acetamido-2,6-dideoxy-beta-L-lyxo-4-hexulose [EC 1.1.1.367, 1.1.1.-]. Catalysed by UDP-2-acetamido-2,6-beta-L-arabino-hexul-4-ose reductase (wbjC, K19068).
(3) UDP-2-acetamido-2,6-dideoxy-beta-L-lyxo-4-hexulose => UDP-2-acetamido-2,6-dideoxy-beta-L-talose. Reaction R12552: UDP-2-acetamido-2,6-dideoxy-beta-L-lyxo-4-hexulose + NADPH + H+ <=> UDP-2-acetamido-2,6-dideoxy-beta-L-talose + NADP+ [EC 1.1.1.367]. Catalysed by UDP-2-acetamido-2,6-beta-L-arabino-hexul-4-ose reductase (wbjC, K19068).
(4) Reaction R10676: UDP-2-acetamido-2,6-dideoxy-beta-L-talose <=> UDP-N-acetyl-beta-L-fucosamine [EC 5.1.3.28]. Catalysed by UDP-N-acetyl-L-fucosamine synthase (wbjD, K24258).

GDP-DDmanHep biosynthesis, sedoheptulose-7P => GDP-DDmanHep (module M01028):
(1) Reaction R09769: Sedoheptulose 7-phosphate <=> D-glycero-alpha-D-manno-Heptose 7-phosphate [EC 5.3.1.28]. Catalysed by D-sedoheptulose 7-phosphate isomerase (gmhA, lpcA, K03271).
(2) D-glycero-alpha-D-manno-Heptose 7-phosphate => D-glycero-alpha-D-manno-Heptose 1,7-bisphosphate. Reaction R09770: D-glycero-alpha-D-manno-Heptose 7-phosphate + ATP <=> D-glycero-alpha-D-manno-Heptose 1,7-bisphosphate + ADP [EC 2.7.1.168]. Catalysed by D-glycero-alpha-D-manno-heptose-7-phosphate kinase (hddA, K07031).
(3) D-glycero-alpha-D-manno-Heptose 1,7-bisphosphate => D-glycero-alpha-D-manno-Heptose 1-phosphate. Reaction R09771: D-glycero-alpha-D-manno-Heptose 1,7-bisphosphate + H2O <=> D-glycero-alpha-D-manno-Heptose 1-phosphate + Orthophosphate [EC 3.1.3.83]. Catalysed by D-glycero-D-manno-heptose 1,7-bisphosphate phosphatase (gmhB, K03273).
(4) D-glycero-alpha-D-manno-Heptose 1-phosphate => GDP-D-glycero-alpha-D-manno-heptose. Reaction R09772: D-glycero-alpha-D-manno-Heptose 1-phosphate + GTP <=> GDP-D-glycero-alpha-D-manno-heptose + Diphosphate [EC 2.7.7.71]. Catalysed by D-glycero-alpha-D-manno-heptose 1-phosphate guanylyltransferase (hddC, K15669).

CDP-Abe biosynthesis, Glc-1P => CDP-Abe (module M01030):
(1) D-Glucose 1-phosphate => CDP-glucose. Reaction R00956 (rfbF), as in step 1 of module M01029.
(2) CDP-glucose => CDP-4-dehydro-6-deoxy-D-glucose. Reaction R02426 (rfbG), as in step 2 of module M01029.
(3) CDP-4-dehydro-6-deoxy-D-glucose => CDP-4-dehydro-3,6-dideoxy-D-glucose. Reaction R03391 (ascD, ascC), as in step 3 of module M01029. Alternatively: Reaction R03392 (ascD, ascC), as in step 3 of module M01029.
(4) CDP-4-dehydro-3,6-dideoxy-D-glucose => CDP-abequose. Reaction R08711: CDP-4-dehydro-3,6-dideoxy-D-glucose + NADPH + H+ <=> CDP-abequose + NADP+ [EC 1.1.1.341, 4.2.1.-]. Catalysed by CDP-abequose synthase (rfbJ, K12455); CDP-abequose synthase (rfbJ, K19632).

UDP-GalNAcA biosynthesis, UDP-GlcNAc => UDP-GalNAcA (module M01036):
(1) UDP-N-acetyl-alpha-D-glucosamine => UDP-N-acetyl-2-amino-2-deoxy-D-glucuronate. Reaction R00421 (wbpO, wbpA, tviB), as in step 1 of module M01035.
(2) Reaction R08706: UDP-N-acetyl-2-amino-2-deoxy-D-glucuronate <=> UDP-N-acetyl-D-galactosaminuronic acid [EC 5.1.3.45, 5.1.3.-]. Catalysed by UDP-N-acetylglucosamine/UDP-N-acetyl-alpha-D-glucosaminouronate 4-epimerase (wbpP, K02473); UDP-N-acetyl-alpha-D-glucosaminouronate 4-epimerase (tviC, vipB, K22925).
(3) From the substrate of step 1: Reaction R00418: UDP-N-acetyl-alpha-D-glucosamine <=> UDP-N-acetyl-D-galactosamine [EC 5.1.3.2, 5.1.3.7]. Catalysed by UDP-N-acetylglucosamine/UDP-N-acetyl-alpha-D-glucosaminouronate 4-epimerase (wbpP, K02473).
(4) UDP-N-acetyl-D-galactosamine => UDP-N-acetyl-D-galactosaminuronic acid. Reaction R06894: UDP-N-acetyl-D-galactosamine + 2 NAD+ + H2O <=> UDP-N-acetyl-D-galactosaminuronic acid + 2 NADH + 2 H+ [EC 1.1.1.-]. Catalysed by UDP-N-acetyl-D-glucosamine/UDP-N-acetyl-D-galactosamine dehydrogenase (wbpO, K02474).

dTDP-6-deoxy-L-Tal biosynthesis, Glc-1P => dTDP-6-deoxy-L-Tal (module M01022):
(1) D-Glucose 1-phosphate => dTDP-glucose. Reaction R02328 (rfbA, UDP-N-acetylglucosamine diphosphorylase / glucose-1-phosphate thymidylyltransferase / UDP-N-acetylgalactosamine diphosphorylase / glucosamine-1-phosphate N-acetyltransferase / galactosamine-1-phosphate N-acetyltransferase), as in step 1 of module M01023.
(2) dTDP-glucose => dTDP-4-oxo-6-deoxy-D-glucose. Reaction R06513 (rfbB), as in step 2 of module M01023.
(3) dTDP-4-oxo-6-deoxy-D-glucose => dTDP-4-dehydro-beta-L-rhamnose. Reaction R06514 (rfbC, rfbCD), as in step 3 of module M00793.
(4) dTDP-4-dehydro-beta-L-rhamnose => dTDP-6-deoxy-beta-L-talose. Reaction R10190: dTDP-6-deoxy-beta-L-talose + NAD+ <=> dTDP-4-dehydro-beta-L-rhamnose + NADH + H+ [EC 1.1.1.339, 1.1.1.344]. Catalysed by dTDP-6-deoxy-L-talose 4-dehydrogenase (NAD+) (tll, K19180); dTDP-6-deoxy-L-talose 4-dehydrogenase [NAD(P)+] (tal, K19652). Alternatively: Reaction R02776: dTDP-6-deoxy-beta-L-talose + NADP+ <=> dTDP-4-dehydro-beta-L-rhamnose + NADPH + H+ [EC 1.1.1.134, 1.1.1.344]. Catalysed by dTDP-6-deoxy-L-talose 4-dehydrogenase [NAD(P)+] (tal, K19652).

UDP-MurNAc biosynthesis, anhMurNAc => UDP-MurNAc (module M00996):
(1) 1,6-Anhydro-N-acetyl-beta-muramate => N-Acetylmuramic acid 6-phosphate. Reaction R12755: ATP + 1,6-Anhydro-N-acetyl-beta-muramate + H2O <=> ADP + N-Acetylmuramic acid 6-phosphate [EC 2.7.1.170]. Catalysed by anhydro-N-acetylmuramic acid kinase (anmK, K09001).
(2) N-Acetylmuramic acid 6-phosphate => N-Acetylmuramate. Reaction R11785: N-Acetylmuramic acid 6-phosphate + H2O <=> N-Acetylmuramate + Orthophosphate [EC 3.1.3.105]. Catalysed by N-acetyl-D-muramate 6-phosphate phosphatase (mupP, K22292).
(3) N-Acetylmuramate => N-Acetylmuramic acid alpha-1-phosphate. Reaction R11024: N-Acetylmuramate + ATP <=> N-Acetylmuramic acid alpha-1-phosphate + ADP [EC 2.7.1.221]. Catalysed by N-acetylmuramate 1-kinase (amgK, K07102).
(4) N-Acetylmuramic acid alpha-1-phosphate => UDP-N-acetylmuramate. Reaction R11025: N-Acetylmuramic acid alpha-1-phosphate + UTP <=> UDP-N-acetylmuramate + Diphosphate [EC 2.7.7.99]. Catalysed by N-acetyl-alpha-D-muramate 1-phosphate uridylyltransferase (murU, K00992).

dTDP-D-Fucf biosynthesis, Glc-1P => dTDP-D-Fucf (module M01027):
(1) D-Glucose 1-phosphate => dTDP-glucose. Reaction R02328 (rfbA, UDP-N-acetylglucosamine diphosphorylase / glucose-1-phosphate thymidylyltransferase / UDP-N-acetylgalactosamine diphosphorylase / glucosamine-1-phosphate N-acetyltransferase / galactosamine-1-phosphate N-acetyltransferase), as in step 1 of module M01023.
(2) dTDP-glucose => dTDP-4-oxo-6-deoxy-D-glucose. Reaction R06513 (rfbB), as in step 2 of module M01023.
(3) dTDP-4-oxo-6-deoxy-D-glucose => dTDP-D-fucose. Reaction R05687: dTDP-D-fucose + NADP+ <=> dTDP-4-oxo-6-deoxy-D-glucose + NADPH + H+ [EC 1.1.1.266]. Catalysed by dTDP-4-dehydro-6-deoxyglucose reductase (fcd, K13306).
(4) Reaction R10536: dTDP-D-fucose <=> dTDP-alpha-D-fucofuranose [EC 5.4.99.59]. Catalysed by dTDP-fucopyranose mutase (fcf2, K20678).

dTDP-D-Fuc4NAc biosynthesis, Glc-1P => dTDP-D-Fuc4NAc (module M01025):
(1) D-Glucose 1-phosphate => dTDP-glucose. Reaction R02328 (rfbA, UDP-N-acetylglucosamine diphosphorylase / glucose-1-phosphate thymidylyltransferase / UDP-N-acetylgalactosamine diphosphorylase / glucosamine-1-phosphate N-acetyltransferase / galactosamine-1-phosphate N-acetyltransferase), as in step 1 of module M01023.
(2) dTDP-glucose => dTDP-4-oxo-6-deoxy-D-glucose. Reaction R06513 (rfbB), as in step 2 of module M01023.
(3) dTDP-4-oxo-6-deoxy-D-glucose => dTDP-4-amino-4,6-dideoxy-D-galactose. Reaction R04438: dTDP-4-amino-4,6-dideoxy-D-galactose + 2-Oxoglutarate <=> dTDP-4-oxo-6-deoxy-D-glucose + L-Glutamate [EC 2.6.1.59]. Catalysed by dTDP-4-amino-4,6-dideoxygalactose transaminase (wecE, rffA, K02805).
(4) dTDP-4-amino-4,6-dideoxy-D-galactose => dTDP-4-acetamido-4,6-dideoxy-alpha-D-galactose. Reaction R10142: Acetyl-CoA + dTDP-4-amino-4,6-dideoxy-D-galactose <=> CoA + dTDP-4-acetamido-4,6-dideoxy-alpha-D-galactose [EC 2.3.1.210]. Catalysed by dTDP-4-amino-4,6-dideoxy-D-galactose acyltransferase (rffC, wecD, K16704).

dTDP-Qui4NAc biosynthesis, Glc-1P => dTDP-Qui4NAc (module M01026):
(1) D-Glucose 1-phosphate => dTDP-glucose. Reaction R02328 (rfbA, UDP-N-acetylglucosamine diphosphorylase / glucose-1-phosphate thymidylyltransferase / UDP-N-acetylgalactosamine diphosphorylase / glucosamine-1-phosphate N-acetyltransferase / galactosamine-1-phosphate N-acetyltransferase), as in step 1 of module M01023.
(2) dTDP-glucose => dTDP-4-oxo-6-deoxy-D-glucose. Reaction R06513 (rfbB), as in step 2 of module M01023.
(3) dTDP-4-oxo-6-deoxy-D-glucose => dTDP-4-amino-4,6-dideoxy-D-glucose. Reaction R02773 (desI, vioA), as in step 1 of module M00797.
(4) dTDP-4-amino-4,6-dideoxy-D-glucose => dTDP-4-acetamido-4,6-dideoxy-D-glucose. Reaction R10174: Acetyl-CoA + dTDP-4-amino-4,6-dideoxy-D-glucose <=> CoA + dTDP-4-acetamido-4,6-dideoxy-D-glucose [EC 2.3.1.209]. Catalysed by dTDP-4-amino-4,6-dideoxy-D-glucose acyltransferase (vioB, K21379).

UDP-Glc biosynthesis, Glc => UDP-Glc (module M00549):
(1) alpha-D-Glucose => alpha-D-Glucose 6-phosphate. Reaction R01786: ATP + alpha-D-Glucose <=> ADP + alpha-D-Glucose 6-phosphate [EC 2.7.1.1, 2.7.1.2]. Catalysed by hexokinase (HK, K00844); glucokinase (glk, K00845); glucokinase (GCK, K12407); glucokinase (glk, K25026). Alternatively: Reaction R02189: Polyphosphate + alpha-D-Glucose <=> Polyphosphate + alpha-D-Glucose 6-phosphate [EC 2.7.1.63]. Catalysed by polyphosphate glucokinase (ppgK, K00886).
(2) alpha-D-Glucose 6-phosphate => D-Glucose 1-phosphate. Reaction R00959: D-Glucose 1-phosphate <=> alpha-D-Glucose 6-phosphate [EC 5.4.2.2, 5.4.2.5]. Catalysed by phosphoglucomutase (pgm, K01835); phosphomannomutase / phosphoglucomutase (pmm-pgm, K15778); phosphoglucomutase / phosphopentomutase (PGM2, K15779).
(3) D-Glucose 1-phosphate => UDP-glucose. Reaction R00289: UTP + D-Glucose 1-phosphate <=> Diphosphate + UDP-glucose [EC 2.7.7.64, 2.7.7.9]. Catalysed by UTP--glucose-1-phosphate uridylyltransferase (UGP2, galU, K00963); UDP-sugar pyrophosphorylase (USP, K12447); UTP---glucose-1-phosphate uridylyltransferase (cugP, K28660).

dTDP-D-mycaminose biosynthesis (module M00796):
(1) dTDP-4-oxo-6-deoxy-D-glucose => dTDP-3-oxo-6-deoxy-D-glucose. Reaction R06424 (tyl1a, qdtA), as in step 3 of module M01024.
(2) dTDP-3-oxo-6-deoxy-D-glucose => dTDP-3-amino-3,6-dideoxy-D-glucose. Reaction R06423 (tylB, qdtB), as in step 4 of module M01024.
(3) dTDP-3-amino-3,6-dideoxy-D-glucose => dTDP-D-mycaminose. Reaction R06439: dTDP-3-amino-3,6-dideoxy-D-glucose + 2 S-Adenosyl-L-methionine <=> dTDP-D-mycaminose + 2 S-Adenosyl-L-homocysteine + 2 H+ [EC 2.1.1.235]. Catalysed by dTDP-3-amino-3,6-dideoxy-alpha-D-glucopyranose N,N-dimethyltransferase (tylMI, K13307).

dTDP-beta-L-noviose biosynthesis (module M00795):
(1) Reaction R06437: dTDP-4-oxo-6-deoxy-D-glucose <=> dTDP-4-oxo-6-deoxy-D-allose [EC 5.1.3.27]. Catalysed by dTDP-4-dehydro-6-deoxy-D-glucose 3-epimerase (tylJ, gerF, K13312); dTDP-4-dehydro-6-deoxy-D-glucose 3-epimerase (novW, K19855).
(2) dTDP-4-oxo-6-deoxy-D-allose => dTDP-4-oxo-5-C-methyl-L-rhamnose. Reaction R11020: S-Adenosyl-L-methionine + dTDP-4-oxo-6-deoxy-D-allose <=> S-Adenosyl-L-homocysteine + dTDP-4-oxo-5-C-methyl-L-rhamnose [EC 2.1.1.-]. Catalysed by C-methyltransferase (novU, K12710).
(3) dTDP-4-oxo-5-C-methyl-L-rhamnose => dTDP-5-dimethyl-L-lyxose. Reaction R10459: dTDP-4-oxo-5-C-methyl-L-rhamnose + NADH + H+ <=> dTDP-5-dimethyl-L-lyxose + NAD+ [EC 1.1.1.-]. Catalysed by dTDP-4-keto-6-deoxyhexose reductase (novS, K17625).

CMP-Neu5Ac biosynthesis, bacteria, UDP-GlcNAc => CMP-Neu5Ac (module M00922):
(1) UDP-N-acetyl-alpha-D-glucosamine => N-Acetyl-D-mannosamine. Reaction R00414 (siaA, GNE, neuC), as in step 1 of module M00955.
(2) N-Acetyl-D-mannosamine => N-Acetylneuraminate. Reaction R01804: N-Acetylneuraminate + Orthophosphate <=> N-Acetyl-D-mannosamine + Phosphoenolpyruvate + H2O [EC 2.5.1.56]. Catalysed by N-acetylneuraminate synthase (neuB, nnaB, K01654).
(3) N-Acetylneuraminate <=> CMP-N-acetylneuraminate. Reaction R01117 (neuA, CMAS), as in step 5 of module M00955.

CMP-KDN biosynthesis, Man-6P => CMP-KDN (module M00954):
(1) D-Mannose 6-phosphate => 3-Deoxy-D-glycero-D-galacto-non-2-ulopyranosonate 9-phosphate. Reaction R11439: Phosphoenolpyruvate + D-Mannose 6-phosphate + H2O <=> 3-Deoxy-D-glycero-D-galacto-non-2-ulopyranosonate 9-phosphate + Orthophosphate [EC 2.5.1.132]. Catalysed by sialic acid synthase (NANS, SAS, K05304); 3-deoxy-D-glycero-D-galacto-nononate 9-phosphate synthase (K21279).
(2) 3-Deoxy-D-glycero-D-galacto-non-2-ulopyranosonate 9-phosphate => 3-Deoxy-D-glycero-D-galacto-non-2-ulopyranosonate. Reaction R11440: 3-Deoxy-D-glycero-D-galacto-non-2-ulopyranosonate 9-phosphate + H2O <=> 3-Deoxy-D-glycero-D-galacto-non-2-ulopyranosonate + Orthophosphate [EC 3.1.3.103]. Catalysed by 3-deoxy-D-glycero-D-galacto-nononate 9-phosphatase (K21055).
